Relations of Homo sapiens iminoaspartate in HumanCyc, through Pathway Commons
Pathway Commons derived these pairs by rule from the database's reactions. Any PMIDs belong to those reactions, and may not test the pair.

iminoaspartate is produced from L-aspartate(1-).
iminoaspartate is used to produce ammonium; oxaloacetate(2-).